(10S)-Juvenile hormone III diol (cpd16293) in ModelSEED biochemistry

formula C16H28O4, charge 0, mass 284.0; SMILES COC(=O)/C=C(\C)CC/C=C(\C)CC[C@H](O)C(C)(C)O; InChIKey MBJDYYPZJXVUHJ-RATZTOCSSA-N

KEGG C16505

Formed in:
- H2O + Juvenile hormone III <=> (10S)-Juvenile hormone III diol (rxn11539)
Consumed in:
- H2O + (10S)-Juvenile hormone III diol <=> H+ + Methanol + (10S)-Juvenile hormone III acid diol (rxn11536, EC 3.1.1.59)
- ATP + (10S)-Juvenile hormone III diol <=> ADP + H+ + (10S)-Juvenile hormone III diol phosphate (rxn11540)